Organism: Rippkaea orientalis (strain PCC 8801 / RF-1) (Cyanothece sp. (strain PCC 8801))

Sub-pathway: L-arginine from L-ornithine and carbamoyl phosphate
Step 2 of 3: Argininosuccinate synthase, gene argG (PCC8801_4385), UniProt B7JVH4, EC 6.3.4.5
  L-citrulline + L-aspartate + ATP = 2-(N(omega)-L-arginino)succinate + AMP + diphosphate + H(+) [RHEA:10932]
  Location: Cytoplasm
  Evidence for the pathway: by sequence model
Step 3 of 3: Argininosuccinate lyase, gene argH (PCC8801_3660), UniProt B7K2S1, EC 4.3.2.1
  2-(N(omega)-L-arginino)succinate = fumarate + L-arginine [RHEA:24020]
  Location: Cytoplasm
  Evidence for the pathway: by sequence model

Sub-pathway: N(2)-acetyl-L-ornithine from L-glutamate
Step 3 of 4: N-acetyl-gamma-glutamyl-phosphate reductase, gene argC (PCC8801_1946), UniProt B7JY20, EC 1.2.1.38
  N-acetyl-L-glutamate 5-semialdehyde + phosphate + NADP(+) = N-acetyl-L-glutamyl 5-phosphate + NADPH + H(+) [RHEA:21588]
  Location: Cytoplasm
  Evidence for the pathway: by sequence model

Pathway: L-arginine biosynthesis (amino-acid biosynthesis) in Rippkaea orientalis (strain PCC 8801 / RF-1) (Cyanothece sp. (strain PCC 8801)).
